Sex Hormone Receptor Signaling in Bladder Cancer: A Potential Target for Enhancing the Efficacy of Conventional Non-Surgical Therapy
Sex Hormone Receptor Signaling in Bladder Cancer: A Potential Target for Enhancing the Efficacy of Conventional Non-Surgical Therapy. Hiroki Ide, et al. Cells. 2021 May;10(5):1169. PMC8150801, F1

AR signaling in bladder cancer cells. Androgens have been suggested to induce tumor progression, as well as resistance to conventional non-surgical therapy, through the AR pathway via up-regulating (red) or down-regulating (blue) the molecules listed. A, androgen; ARE, androgen response element; HSP, heat shock protein.

Possible Homo sapiens genes, matched automatically to the figure's text: ATF2, ELK1, CTNNB1, EGFR, CD24, FOXO1, AR, CDH2, CDH1, ATR, CHEK1, RAB27B
Possible Mus musculus genes, matched automatically to the figure's text: Atf2, Elk1, Ctnnb1, Egfr, Foxo1, Ar, Cdh2, Cdh1, 106821731, Atr, Chek1, Rab27b
